Large1, Fkrp, Pomgnt1 mouse PMID:26306834
Organism: Mus musculus
Type: Gene Ontology causal activity model
Gene products: Fkrp, Large1, Pomgnt1

Activities:
1. activity of Large1 [mutant phenotype: PMID 26306834]
   is causally upstream of or within brain development [mutant phenotype: PMID 26306834]

2. activity of Fkrp [mutant phenotype: PMID 26306834]
   is causally upstream of or within brain development [mutant phenotype: PMID 26306834]

3. activity of Pomgnt1 [mutant phenotype: PMID 26306834]
   is causally upstream of or within brain development [mutant phenotype: PMID 26306834]

4. activity of Large1 [mutant phenotype: PMID 26306834]
   is causally upstream of or within step 5 (localization of cell) [mutant phenotype: PMID 26306834]

5. localization of cell
   input: Cajal-Retzius cell [PMID 26306834]

6. activity of Fkrp [mutant phenotype: PMID 26306834]
   is causally upstream of or within step 7 (localization of cell) [mutant phenotype: PMID 26306834]

7. localization of cell
   input: Cajal-Retzius cell [PMID 26306834]

8. activity of Pomgnt1 [mutant phenotype: PMID 26306834]
   is causally upstream of or within step 9 (localization of cell) [mutant phenotype: PMID 26306834]

9. localization of cell
   input: Cajal-Retzius cell [PMID 26306834]